Organism: Saccharomyces cerevisiae S288C
Source: YeastPathways SGD 22.5

Steps:
1. (R)-acetoin + NADH + H+ <=> NAD+ + (R,R)-2,3-butanediol (EC 1.1.1.4)
   enzyme: (R,R)-butanediol dehydrogenase, encoded by BDH1 (YAL060W); cofactors: Zn2+; Km (R)-acetoin 4500 µM, (R,R)-2,3-butanediol 14000 µM; evidence: experimental, PMID 10938079, 2222122

Genes (1): BDH1

The pathway described above is: butanediol biosynthesis

Identifier: PWY3O-661
Synonyms: butanediol fermentation; butylene glycol fermentation
Pathway class: Fermentation
Part of: superpathway of acetoin and butanediol biosynthesis
Linked pathways: (R)-acetoin -> acetoin biosynthesis -> pyruvate fermentation to acetoin III; acetoin -> pyruvate fermentation to acetoin III -> acetoin biosynthesis
Evidence: experimental
References: PMID 16535224, 10938079, 11306064

Summary:
Many yeast and bacterial species ferment pyruvate to 2,3-butanediol via the intermediate, acetoin. Although acetoin is a flavorless compound, it is a precursor to some off-odor compounds, such as diacetyl, which can be unfavorable in beer and wine. Acetoin and 2,3-butanediol are both by-products of alcoholic fermentation by S. cerevisiae and other wine yeasts. Acetoin production during alcoholic fermentation depends on the yeast strain and other variables such as substrate and temperature (as reported in [PMID 16535224]). Wine yeasts with high fermentation power generally produce low acetoin levels and large amounts of ethanol and higher alcohols (alcohols with more than 2 carbons) (as reported in [PMID 16535224]).
